TAS2R30 (Homo sapiens): relations recorded in Comparative Toxicogenomics Database

TAS2R30 is affected by aflatoxin B1 [PMID 27153756]; benzo[a]pyrene [PMID 27901495]; cadmium atom [PMID 35301059]; methylisothiazolinone [PMID 31629900]; pentanal [PMID 26079696]; sunitinib [PMID 31533062]; valproic acid [PMID 29154799].